Rutin and Quercetin Counter Doxorubicin-Induced Liver Toxicity in Wistar Rats via Their Modulatory Effects on Inflammation, Oxidative Stress, Apoptosis, and Nrf2
Rutin and Quercetin Counter Doxorubicin-Induced Liver Toxicity in Wistar Rats via Their Modulatory Effects on Inflammation, Oxidative Stress, Apoptosis, and Nrf2. Osama M. Ahmed, et al. Oxid Med Cell Longev. 2022;2022:2710607. PMC9348941, SF2

Schematic figure showing the mechanisms of action of rutin and quercetin to counter DXR hepatotoxicity via oxidative stress, inflammation and apoptosis suppression and antioxidant defense mechanism promotion through the Nrf2 signaling pathway. DXR: doxorubicin; Keap1: Kelch-like ECH-associated protein 1; ARE: antioxidant response element; Nrf2: nuclear factor E2-related factor 2; ROS: reactive oxygen species; TNFR: tumor necrosis factor-α receptor.

Text mining of the figure suggests these Homo sapiens genes: TNF, KEAP1, LPO
Text mining of the figure suggests these Mus musculus genes: Tnf, Keap1, 106821731, Lpo
